Pathway figure: Central metabolic pathway metabolic network diagram containing the Embden–Meyerhof–Parnas (EMP) pathway, phosphopentose pathway (PPP), and tricaboxylic acid (TCA) cycle pathway
Paper: Baked Bread Enhances the Immune Response and the Catabolism in the Human Body in Comparison with Steamed Bread. Huisong Wang, et al. Nutrients. 2020 Jan;12(1):1. PMC7019488, Figure 1

Caption: Central metabolic pathway metabolic network diagram containing the Embden–Meyerhof–Parnas (EMP) pathway, phosphopentose pathway (PPP), and tricaboxylic acid (TCA) cycle pathway. Ac-CoA, acetyl coenzyme A; G3P, glyceraldehyde-3-phosphate; G6P, glucose-6-phosphate; PYR, pyruvate; Ru5P, ribulose-5-phosphate.
